EC 3.1.1.23: acylglycerol lipase (BRENDA) (part 6 of 6)
Reaction: CnHmCO-C3O3H7 + H2O = CnHmCO2H + glycerol

Beladjila, K.A.; Berrehal, D.; De Tommasi, N.; Granchi, C.; Bononi, G.; Braca, A.; De Leo, M. New phenylethanoid glycosides from Cistanche phelypaea and their activity as inhibitors of monoacylglycerol lipase (MAGL) (2018), Planta Med., 84, 710-715 .
Organisms: Homo sapiens
Protein: MGLL (Q99685)
Substrates and products: 4-nitrophenyl acetate + H2O -> 4-nitrophenol + acetate
Inhibitors (-): (4-[4-chlorobenzoyl]piperidin-1-yl)(4-methoxyphenyl)-methanone; 2-(4-hydroxyphenyl)ethyl alpha-L-rhamnopyranosyl-(1->3)-[alpha-L-rhamnopyranosyl-(1->6)]-2-O-acetyl-4-O-(4-coumaroyl)-beta-D-glucopyranoside; 2-(4-hydroxyphenyl)ethyl alpha-L-rhamnopyranosyl-(1->3)-[alpha-L-rhamnopyranosyl-(1->6)]-2-O-acetyl-4-O-beta-D-glucopyranoside (the inhibitor is selective for hMAGL over hLDH, modeling of the binding mode in the MAGL active site. The sugar moiety lies in the wide lipophilic cavity of the protein forming lipophilic interactions with L148, L213, L241, and V183, whereas the 4-hydroxyphenyl-ethyl ring lies into the small pocket of the binding site and forms lipophilic interactions with residues Y194 and V270. A high number of H-bonds stabilizes the binding disposition of the compound); 2-(4-hydroxyphenyl)ethyl alpha-L-rhamnopyranosyl-(1->3)-[alpha-L-rhamnopyranosyl-(1->6)]-beta-D-glucopyranoside; brandioside; phenylethanoid glycosides isolated from the n-butanol extract of Cistanche phelypaea aerial parts (collected in March 2012 in the southwest of Algeria) show activity as inhibitors of monoacylglycerol lipase, structure determinations by spectroscopic analyses, including 1D and 2D NMR, and HRESIMS experiments, docking study, overview. No inhibition by galloflavin, apigenin 7-O-beta-D-glucuronopyranoside, and 2-(4-hydroxyphenyl)ethyl alpha-L-rhamnopyranosyl-(1->3)-[alpha-L-rhamnopyranosyl-(1->6)]-2-O-acetyl-4-O-(4-coumaroyl)-beta-D-glucopyranoside; pinoresinol 4-O-beta-D-glucopyranoside
IC50: 0.088 mM for 2-(4-hydroxyphenyl)ethyl alpha-L-rhamnopyranosyl-(1->3)-[alpha-L-rhamnopyranosyl-(1->6)]-2-O-acetyl-4-O-beta-D-glucopyranoside (pH 7.4, temperature not specified in the publication); 0.1139 mM for 2-(4-hydroxyphenyl)ethyl alpha-L-rhamnopyranosyl-(1->3)-[alpha-L-rhamnopyranosyl-(1->6)]-2-O-acetyl-4-O-(4-coumaroyl)-beta-D-glucopyranoside (pH 7.4, temperature not specified in the publication); 0.1174 mM for 2-(4-hydroxyphenyl)ethyl alpha-L-rhamnopyranosyl-(1->3)-[alpha-L-rhamnopyranosyl-(1->6)]-beta-D-glucopyranoside (pH 7.4, temperature not specified in the publication)
Function: physiological function (MAGL is a serine hydrolase that cleaves monoacyglycerols into fatty acids and glycerol. In particular, MAGL is the lipolytic enzyme that is mainly responsible for the degradation of the endocannabinoid 2-arachidonoylglycerol, which is a neurotransmitter and an important intermediate in lipid metabolism involved in many physiological processes. Moreover, the intensified production of fatty acids in cancer cells, generated by MAGL activity, increases the formation of protumorigenic signaling molecules)
pH optimum: 7.2 (assay at)
Application: medicine (enzyme MAGL represents a potential target to treat diverse pathological conditions, including cancer)
Names used: MAGL; monoacylglycerol lipase

Berdan, C.A.; Erion, K.A.; Burritt, N.E.; Corkey, B.E.; Deeney, J.T. Inhibition of monoacylglycerol lipase activity decreases glucose-stimulated insulin secretion in INS-1 (832/13) cells and rat islets (2016), PLoS ONE, 11, e0149008 .
Organisms: Rattus norvegicus, Rattus norvegicus Sprague-Dawley
Protein: Mgll (Q8R431) [Rattus norvegicus, Rattus norvegicus Sprague-Dawley]
Natural substrates and products: monoacylglycerol + H2O -> acylic acid + glycerol [Rattus norvegicus, Rattus norvegicus Sprague-Dawley]
Inhibitors (-): JZL184 (significantly decreases lipolysis and increases both mono- and diacyglycerol species in INS-1 cells. Analysis of the kinetics of glucose-stimulated insulin secretion (GSIS) shows that inhibition is greater during the sustained phase of secretion. JZL184 does not significantly affect basal insulin secretion at any concentration tested. Kinetics, overview) [Rattus norvegicus]; MJN110 (inhibits glucose-stimulated insulin secretion and depolarization-induced insulin secretion in INS-1 (832/13) cells) [Rattus norvegicus]; URB602 (inhibits glucose-stimulated insulin secretion and depolarization-induced insulin secretion in INS-1 (832/13) cells) [Rattus norvegicus]
Function: malfunction (inhibition of monoacylglycerol lipase activity decreases glucose-stimulated insulin secretion in INS-1 (832/13) cells and rat islets) [Rattus norvegicus]; physiological function (monoacylglycerol lipase (MGL) activity catalyzes the final step in triacylglycerol breakdown, namely the hydrolysis of monoacylglycerol to glycerol and free fatty acid. The final common step in the triggering pathway of glucose-stimulated insulin secretion (GSIS) and depolarization is a rise in cytosolic Ca2+, which directly promotes the fusion of insulin granules with the plasma membrane. The ability of JZL184 to inhibit both GSIS and KCl/DZ induced insulin secretion implied a strong likelihood that Ca2+ is reduced in response to these stimuli) [Rattus norvegicus]
Localisation: cytosol [Rattus norvegicus]; plasma membrane [Rattus norvegicus]
Source tissue: INS-1 cell [Rattus norvegicus]; pancreas [Rattus norvegicus]; pancreatic islet [Rattus norvegicus]
pH optimum: 7.4 (assay at) [Rattus norvegicus]
Temperature optimum: 37 °C (assay at) [Rattus norvegicus]
Names used: monoacylglycerol lipase [Rattus norvegicus]

Aschauer, P.; Zimmermann, R.; Breinbauer, R.; Pavkov-Keller, T.; Oberer, M. The crystal structure of monoacylglycerol lipase from M. tuberculosis reveals the basis for specific inhibition (2018), Sci. Rep., 8, 8948 .
Organisms: Mycobacterium tuberculosis, Mycobacterium tuberculosis ATCC 25618, Mycobacterium tuberculosis H37Rv
Protein: Rv0183 (O07427) [Mycobacterium tuberculosis, Mycobacterium tuberculosis ATCC 25618, Mycobacterium tuberculosis H37Rv]
Substrates and products: 1-oleoyl-glycerol + H2O -> oleate + glycerol [Mycobacterium tuberculosis, Mycobacterium tuberculosis H37Rv, Mycobacterium tuberculosis ATCC 25618]; docking studies with the substrate 1-oleoyl-glycerol in the form of the tetrahedral reaction intermediate. In the best-docking mode, the polar glycerol moiety of the substrate is in direct interaction with catalytically important residues Ser110, His256, Glu257, Met111 and Leu39 from the core region and Tyr181 situated within helix 3 of the cap. No positional preference for sn-1(3) or 2-MGs has been reported for any MGL [Mycobacterium tuberculosis, Mycobacterium tuberculosis H37Rv, Mycobacterium tuberculosis ATCC 25618]
Inhibitors (-): Mycobacterium tuberculosis MGL cannot be inhibited with JZL-184, a known inhibitor of human MGL. Differences in the binding pocket of mtbMGL compared to human MGL impair JZL-184 inhibition, overview. The human enzyme has an amphipathic cap helix 1 whereas cap helix1 of mtbMGL is mostly hydrophobic. Structure-based analysis for potential inhibitors for mtbMGL. JZL-184 docking study, overview [Mycobacterium tuberculosis]
Function: docking studies and structure comparison with the human enzyme, overview. The structure reveals remarkable similarities with MGL from humans (hMGL) in both, the cap region and the alpha/beta core [Mycobacterium tuberculosis]
Subunits: docking studies revealing numerous interactions of mtbMGL to recognize polar and apolar segments of the monoacylglycerol target substrate, and structure comparison with the human enzyme, overview. The three-dimensional structure of mtbMGL reveals an alpha/beta hydrolase fold with an open cap conformation [Mycobacterium tuberculosis]
pH optimum: 8 (assay at) [Mycobacterium tuberculosis]
Temperature optimum: 37 °C (assay at) [Mycobacterium tuberculosis]
Crystal structure: enzyme mtbMGL in open conformation, sitting drop vapor diffusion method and microseeding, mixing 500 nl of 10 mg/ml protein solution with 500 nl of crystallization solution containing 0.1 M carboxylic acids, 0.1 M sodium HEPES/MOPS, pH 7.5, 20% ethylene glycol, and 10% PEG 8000, 4 months, 20°C, microseeding by mixing of 400 nl protein solution with 400 nl crystallization solution and 200 nl seeding stock, containing 0.03 M NaNO3, 0.03 M Na2HPO4, 0.03 M (NH4)2SO4, 0.1 M Na HEPES/MOPS, pH 7.8, 12% MPD, 12% PEG 1000 and 12% PEG 3350, 2 weeks, 20°C, X-ray diffraction structure determination and analysis at 1.80 A resolution, molecular replacement using the PDB IDs 3PE6 and 1W53 as search templates [Mycobacterium tuberculosis]
Cloning: gene Rv0183, recombinant expression of His-tagged enzyme in Escherichia coli strain BL21(DE3) CodonPlus [Mycobacterium tuberculosis]
Purification: recombinant His-tagged enzyme from Escherichia coli strain BL21(DE3) CodonPlus by nickel affinity chromatography and gel filtration [Mycobacterium tuberculosis]
Application: drug development (Differences in the binding pocket of mtbMGL compared to human MGL open the possibility for specific inhibition of MGL from the pathogen Mycobacterium tuberculosis and use in the human pathogen treatment) [Mycobacterium tuberculosis]
Names used: LH57_01015 [Mycobacterium tuberculosis]; MGL Rv0183 [Mycobacterium tuberculosis]; monoacylglycerol lipase [Mycobacterium tuberculosis]; mtbMGL [Mycobacterium tuberculosis]; Rv0183 [Mycobacterium tuberculosis]